enabled by CPX-1687 Scer
GO-CAM causal activity model. Organism: Saccharomyces cerevisiae S288C.

Activities:
1. activity of CPX-1687 [mutant phenotype: PMID 12411502]
   is causally upstream of or within mRNA export from nucleus [mutant phenotype: PMID 12411502]

Gene products: CPX-1687